Causal activity model. Organism: Homo sapiens.

1. hormone activity, enabled by REG3G [sequence similarity: GO_REF:0000024]
   input: EXTL3 [GO_REF:0000024]
   occurs in: extracellular region [GO_REF:0000024]
   part of: response to lipopolysaccharide [GO_REF:0000024]
   directly positively regulates (+) step 2 (EXTL3 protein-hormone receptor activity) [sequence similarity: GO_REF:0000024]

2. protein-hormone receptor activity, enabled by EXTL3 [sequence similarity: GO_REF:0000024]
   input: XIAP [GO_REF:0000024]
   occurs in: plasma membrane (part of microglial cell) [PMID 19158046]
   part of: response to lipopolysaccharide [GO_REF:0000024]
   directly positively regulates (+) step 3 (XIAP signaling adaptor activity) [sequence similarity: GO_REF:0000024]

3. signaling adaptor activity, enabled by XIAP [sequence similarity: GO_REF:0000024]
   input: BCL10 [GO_REF:0000024]
   occurs in: cytoplasm (part of microglial cell) [PMID 15665297]
   part of: response to lipopolysaccharide [GO_REF:0000024]
   directly positively regulates (+) step 4 (BCL10 signaling adaptor activity) [sequence similarity: GO_REF:0000024]

4. signaling adaptor activity, enabled by BCL10 [sequence similarity: GO_REF:0000024]
   input: RAC1 [GO_REF:0000024]
   occurs in: cytoplasm (part of microglial cell) [PMID 11021819]
   part of: response to lipopolysaccharide [GO_REF:0000024]
   directly positively regulates (+) step 5 (RAC1 G protein activity) [sequence similarity: GO_REF:0000024]

5. G protein activity, enabled by RAC1 [sequence similarity: GO_REF:0000024]
   occurs in: cytoplasm (part of microglial cell) [PMID 19625648]
   part of: response to lipopolysaccharide [GO_REF:0000024]
   is causally upstream of, positive effect (+) step 6 (E2F1 DNA-binding transcription activator activity, RNA polymerase II-specific) [sequence similarity: GO_REF:0000024]

6. DNA-binding transcription activator activity, RNA polymerase II-specific, enabled by E2F1 [sequence similarity: GO_REF:0000024]
   input: BIN1 [GO_REF:0000024]
   occurs in: nucleus (part of microglial cell) [PMID 12717439]
   part of: response to lipopolysaccharide [GO_REF:0000024]
   indirectly positively regulates (+) step 7 (BIN1 signaling adaptor activity) [sequence similarity: GO_REF:0000024]

7. signaling adaptor activity, enabled by BIN1 [sequence similarity: GO_REF:0000024]
   occurs in: nucleus (part of microglial cell) [PMID 25051234]
   part of: response to lipopolysaccharide [GO_REF:0000024]
   is causally upstream of, negative effect (-) step 8 (IDO1 indoleamine 2,3-dioxygenase activity) [sequence similarity: GO_REF:0000024]

8. indoleamine 2,3-dioxygenase activity, enabled by IDO1 [experimental: PMID 18026683]
   L-tryptophan zwitterion => N-formyl-L-kynurenine zwitterion [PMID 18026683]
   occurs in: cytosol (part of microglial cell) [GO_REF:0000024]
   part of: quinolinate biosynthetic process [PMID 18026683]

9. arylformamidase activity, enabled by AFMID [sequence similarity: GO_REF:0000024]
   N-formyl-L-kynurenine zwitterion => L-kynurenine zwitterion [GO_REF:0000024]
   occurs in: cytosol (part of microglial cell) [GO_REF:0000024]
   part of: quinolinate biosynthetic process [GO_REF:0000024]

10. kynurenine 3-monooxygenase activity, enabled by KMO [direct assay: PMID 10672018]
   L-kynurenine zwitterion => 3-hydroxy-L-kynurenine zwitterion [PMID 10672018]
   occurs in: mitochondrial outer membrane (part of microglial cell) [PMID 9237672]
   part of: quinolinate biosynthetic process [PMID 10672018]

11. kynureninase activity, enabled by KYNU [direct assay: PMID 11985583]
   3-hydroxy-L-kynurenine zwitterion => 3-hydroxyanthranilate [PMID 11985583]
   occurs in: cytosol (part of microglial cell) [PMID 6468727]
   part of: quinolinate biosynthetic process [PMID 11985583]

12. 3-hydroxyanthranilate 3,4-dioxygenase activity, enabled by HAAO [direct assay: PMID 12007609]
   3-hydroxyanthranilate => cis,cis-2-ammonio-3-(3-oxoprop-1-enyl)but-2-enedioate(1-) [PMID 12007609]
   occurs in: cytosol (part of microglial cell) [PMID 7514594]
   part of: quinolinate biosynthetic process [PMID 12007609]
   is causally upstream of, negative effect (-) step 13 (SRC protein tyrosine kinase activity) [sequence similarity: GO_REF:0000024]

13. protein tyrosine kinase activity, enabled by SRC [direct assay: PMID 28054552]
   input: HK1 [PMID 28054552]
   occurs in: cytoplasm (part of neuron) [PMID 16441665]
   part of: positive regulation of glycolytic process [PMID 28054552]
   small-molecule inhibitor (-): quinolinate(2-)
   directly positively regulates (+) step 14 (HK1 glucokinase activity) [direct assay: PMID 28054552]

14. glucokinase activity, enabled by HK1 [direct assay: PMID 28054552]
   D-glucopyranose => D-glucopyranose 6-phosphate(2-) [PMID 28054552]
   occurs in: mitochondrial outer membrane (part of neuron) [PMID 1985912]
   part of: glycolytic process [PMID 28054552]

Gene products: AFMID, BCL10, BIN1, E2F1, EXTL3, HAAO, HK1, IDO1, KMO, KYNU, RAC1, REG3G, SRC, XIAP

Model: REG3G-EXTL3 signalling suppresses the kynurenine pathway and protects HK1-dependent glycolysis (Human)
Curated with GO AI HUB. Human counterpart of gomodel:6ab067da00011397: REG3G-EXTL3 signalling suppresses the kynurenine pathway and protects HK1-dependent glycolysis.
Human counterpart of mouse model gomodel:6ab067da00011397, same structure. Facts resting on mouse data from PMID:35263589 are ISS (GO_REF:0000024) with the mouse gene; where the mouse model used ISS from a human ortholog, this model cites that human experimental evidence directly. Microglial and neuronal context is ISS from mouse.
Quinolinate (CHEBI:29959) is not the direct product of any activity in this model. HAAO outputs cis,cis-2-amino-3-carboxymuconate 6-semialdehyde (CHEBI:77612, RHEA:17953), which cyclises to quinolinate spontaneously. There is no enzyme and therefore no activity unit for that step; the quinolinate node represents its product, and the HAAO -> SRC causal edge carries the biology.
XIAP is modelled with signaling adaptor activity (GO:0035591), transferred by ISS from mouse Xiap. The underlying mouse data (PMID:35263589 Fig. 6C binding, Fig. 6D knockdown) do not establish which function XIAP performs; XIAP's established MF is E3 ubiquitin ligase activity, untested in this pathway.